Possible Homo sapiens genes, matched automatically to the figure's text: TLR9, MYD88, MIF, IL25, MST1, PINK1, BNIP3, FUNDC1, AKT1, MTOR

Caption: (A) Mitophagy and NF-κB: Damaged mitochondria activate TLR9, which then activates NF-κB through the MyD88 signaling pathway. The activation of NF-κB promotes the expression of PINK1, which further binds to p62, triggering mitophagy. Additionally, damaged mitochondria also activate NRF2 and MST1, promoting the occurrence of mitophagy. The activation of NF-κB also leads to the production of IL-1β, further enhancing the inflammatory response. (B) Mitophagy and IL: The viral Spike protein activates PINK1 through the AMPK and MMP signaling pathways, thereby promoting mitophagy. The activation of PINK1 also leads to the production of IL-1β, which further activates IL-18 and IL-18P through the mTOR signaling pathway. IL-17A activates NF-κB through the IL-17R and Akt1 signaling pathways, thereby promoting the inflammatory response. Additionally, IL-25 activates PINK1 through the AMPK signaling pathway, further promoting mitophagy. (C) Mitophagy and MIF: Neutrophils and macrophages activate AMPK through the MIF signaling pathway, thereby promoting the expression of PINK1 and triggering mitophagy. MIF further promotes the occurrence of mitophagy through the BNIP3 and FUNDCl signaling pathways. The production of ROS also activates PINK1, promoting mitophagy. MIF, migration inhibitory factor; MST1, macrophage stimulating 1; MyD88, myeloid differentiation primary response protein 88; NF-κB, nuclear factor-κB; NRF2, nuclear factor erythroid 2-related factor 2; TLR9, toll-like receptor 9. Created in Biorender.u0, (2025) https://BioRender.com/3fqromg
Paper: Double-edged mitophagy: balancing inflammation and resolution in lung disease. Sijia Tian, et al. Clin Sci (Lond). 2025 Oct 08;139(19). PMC12599259, F6
Pathway figure: Cross-talk of NFKB, IL, MIF, and mitophagy
